CDX2/PAX6/P300
Type: complex
Organism: Homo sapiens
Identifier: SIGNOR-C33
Members: PAX6, EP300, CDX2

Targets:
- CDX2/PAX6/P300 (complex) increases the expression of GCG by transcriptional regulation (indirect). PMID 10506141